Causal activity model. Organism: Danio rerio.

1. activity of vezf1b [mutant phenotype: PMID 31911272]
   is causally upstream of or within heart development [mutant phenotype: PMID 31911272]

2. activity of vezf1b [mutant phenotype: PMID 31911272]
   is causally upstream of or within regulation of heart contraction [mutant phenotype: PMID 31911272]

3. activity of vezf1b [mutant phenotype: PMID 31911272]
   is causally upstream of or within regulation of vasculogenesis [mutant phenotype: PMID 31911272]

Gene products: vezf1b

Model: ZDB-PUB-200109-4 enabled by vezf1b Drer